Metyrapone tartrate (USAN)
KEGG drug D05019

## Properties
Formula: C14H14N2O. (C4H6O6)2
Exact mass: 526.1435
Mol weight: 526.45

## Efficacy
Diagnostic aid (pituitary function determination)

## Targets
CYP11B1

## Pathways of the targets
Steroid hormone biosynthesis (hsa00140)

## Classification
Anatomical Therapeutic Chemical (ATC) classification > V VARIOUS > V04 DIAGNOSTIC AGENTS > V04C OTHER DIAGNOSTIC AGENTS > V04CD Tests for pituitary function > V04CD01 Metyrapone
Target-based classification of drugs > Enzymes > Oxidoreductases (EC1) > Cytochrome P450 > CYP11B1

## Comment
corticosteroid synthesis inhibitor
ATC code: V04CD01
Chemical structure group: DG01166
Product (DG01166): D00410<JP/US>

## Cross-references
CAS: 908-35-0
PubChem: 47206746
LigandBox: D05019
